Coagulin (cpd26746) in ModelSEED biochemistry

MetaCyc Coagulin

Formed in:
- H2O + coagulogen <=> Coagulin + Peptides (rxn18112, EC 3.4.21.86)
- 2 H2O + coagulogen <=> Coagulin + 2 Peptides-holder (rxn41729, EC 3.4.21.86)